RHEA:82387: S-[(2R)-succino]-(hydroxyimino)ethanethiol + O2 = S-[(2R)-succino]-(hydroxyimino)methanethiol + formate + H(+)

Left side:
- S-[(2R)-succino]-(hydroxyimino)ethanethiol [(2R)-S-succinyl-2-(hydroxyimino)ethanethiol(2−)]: CHEBI:231918; formula C6H7NO5S, charge -2; SMILES O=C([O-])C[C@@H](SCC=NO)C(=O)[O-]
- O2 [dioxygen]: CHEBI:15379; formula O2, charge 0; SMILES O=O
Right side:
- S-[(2R)-succino]-(hydroxyimino)methanethiol [S-[(2R)-succino]-(hydroxyimino)methanethiol(2−)]: CHEBI:232023; formula C5H5NO5S, charge -2; SMILES O=C([O-])C[C@@H](SC=NO)C(=O)[O-]
- formate: CHEBI:15740; formula CHO2, charge -1; SMILES O=C[O-]
- H(+) [hydron]: CHEBI:15378; formula H, charge 1; SMILES [H+]
Reaction SMILES (left to right): O=C([O-])C[C@@H](SCC=NO)C(=O)[O-].O=O>>O=C([O-])C[C@@H](SC=NO)C(=O)[O-].[H]C(=O)[O-].[H+]
Status: approved, chemically balanced.

Enzymes curated in Swiss-Prot (1 proteins, 1 organisms):
- Pseudomonas aeruginosa (strain ATCC 15692 / DSM 22644 / CIP 104116 / JCM 14847 / LMG 12228 / 1C / PRS 101 / PAO1): flcD, S-succinyl-2-(hydroxyimino)methanethiol synthase (Q9HY91; physiological direction left-to-right; experimental; PMID:34793213, PMID:39220707)

Literature: PMID:34793213, PMID:39220707
